Ortholog: lipoyl-[GcvH]:protein N-lipoyltransferase
KEGG ortholog K16869
Symbol: lipL
EC: 2.3.1.204

Reactions catalysed:
  [Glycine cleavage system H]-N6-octanoyl-L-lysine + Lipoyl-carrier protein E2 <=> Glycine cleavage system H + [Lipoyl-carrier protein E2]-N6-octanoyl-L-lysine (R12425)
  Dihydrolipoylprotein + Lipoyl-carrier protein E2 <=> Glycine cleavage system H + Enzyme N6-(dihydrolipoyl)lysine (R12432)

Pathways:
  Lipoic acid metabolism (map00785)
  Metabolic pathways (map01100)
  Biosynthesis of cofactors (map01240)

Modules:
  Lipoic acid biosynthesis, animals and bacteria, octanoyl-ACP => dihydrolipoyl-H => dihydrolipoyl-E2 (M00883)

Functional classification:
  Enzymes > 2. Transferases > 2.3  Acyltransferases > 2.3.1  Transferring groups other than aminoacyl groups > 2.3.1.204  octanoyl-[GcvH]:protein N-octanoyltransferase

Genes in model organisms:
  Bacillus subtilis subsp. subtilis 168: ywfL

Cross-references:
  COG: COG0095

References:
  Christensen QH et al. A novel amidotransferase required for lipoic acid cofactor assembly in Bacillus subtilis. Mol Microbiol 80:350-63 (2011) doi:10.1111/j.1365-2958.2011.07598.x
